Eif4ebp1: innate immunity interactions
Curated in InnateDB. Organism: Mus musculus.

EIF4E2 interacts with Eif4ebp1 (physical association). isothermal titration calorimetry, PMID 17368478
Eif4ebp1 interacts with Eif4e (physical association). coimmunoprecipitation, skeletal muscle myoblast, myoblast cell line, PMID 16760336; two hybrid, PMID 15094042; affinity chromatography technology, erythroleukemia cell, PMID 16990847; affinity chromatography technology, skeletal muscle myoblast, myoblast cell line, PMID 16702305; anti tag coimmunoprecipitation, macrophage, spleen, PMID 16166632; far western blotting, fibroblast, embryonic fibroblast cell line, PMID 8599949; affinity chromatography technology, fibroblast, embryonic fibroblast cell line, PMID 9211946; affinity chromatography technology, skeletal muscle myoblast, myoblast cell line, PMID 15845920; affinity chromatography technology, embryonic fibroblast cell line, PMID 17689282; pull down, PMID 19209957; pull down, PMID 18955708
Eif4ebp1 interacts with Eif4e2 (physical association). two hybrid, PMID 15094042
NFE2L2 interacts with Eif4ebp1 (physical association). electrophoretic mobility shift assay, PMID 16647090; electrophoretic mobility supershift assay, fibroblast, embryonic fibroblast cell line, PMID 16647090